felodipine
Type: synthetic organic, approved drug

Targets:
1. CFTR [CFTR] (activator, potentiation, non-selective; pKi 8.4; human; PMID 17452495)
2. CFTR [CFTR] (activator, potentiation; pEC50 5.7; human; PMID 17452495)